FOXO3: innate immunity interactions
Curated in InnateDB. Organism: Homo sapiens.

- CDKN2B interacts with FOXO3 (physical association; CDKN2B dna). chromatin immunoprecipitation assay, hepatocyte, hepatoma cell line, PMID 19419955
- ERBB2IP physically interacts with FOXO3 (physical interaction). peptide array, PMID 15123239; unspecified method, PMID 15123239
- FOXO3 interacts with Atg12 (physical association; Atg12 dna). chromatin immunoprecipitation assay, skeletal muscle myoblast, myoblast cell line, PMID 18054316
- FOXO3 interacts with CFH (transcriptional regulation; CFH dna). chromatin immunoprecipitation assays, epithelial cell, retinal pigment epithelium cell line, PMID 17558024
- FOXO3 interacts with ELAVL1 (physical association; FOXO3 rna). anti bait coimmunoprecipitation, epithelial cell, cervical cancer cell line, PMID 19322201
- FOXO3 interacts with Gabarapl1 (physical association; Gabarapl1 dna). chromatin immunoprecipitation assay, skeletal muscle myoblast, myoblast cell line, PMID 18054316
- FOXO3 interacts with Map1lc3b (physical association; Map1lc3b dna). chromatin immunoprecipitation assay, skeletal muscle myoblast, myoblast cell line, PMID 18054316
- FOXO3 interacts with SHC1 (physical association). coimmunoprecipitation, mesangial cell, PMID 18385518
- FOXO3 physically interacts with CHUK (physical interaction). anti tag coimmunoprecipitation, kidney cell line, PMID 15084260; gst pull down, kidney cell line, PMID 15084260; pull down, PMID 15084260; coimmunoprecipitation, PMID 15084260
- IGFBP1 interacts with FOXO3 (physical association; IGFBP1 dna). electrophoretic mobility supershift assay, kidney cell line, PMID 10102273; unspecified method, PMID 7688722; unspecified method, PMID 16687394
- IKBKB interacts with FOXO3 (physical association). anti tag coimmunoprecipitation, epithelial cell, embryonic kidney cell line, PMID 22531926; affinity chromatography technology, PMID 15084260; proximity ligation assay, PMID 25241761
- IKBKE interacts with FOXO3 (physical association). anti tag coimmunoprecipitation, epithelial cell, embryonic kidney cell line, PMID 22531926
- PDGFRA interacts with FOXO3 (transcriptional regulation). chromatin immunoprecipitation assay, epithelial cell, neuroblastoma cell line, PMID 22411791
- Phosphorylation of FOXO3 by CHUK (phosphorylation; CHUK as enzyme, FOXO3 as enzyme target). in-gel kinase assay, kidney cell line, PMID 15084260
- Phosphorylation of FOXO3 by IKBKE (phosphorylation reaction; IKBKE as enzyme, FOXO3 as enzyme target). protein kinase assay, PMID 22531926
- STAT1 physically interacts with FOXO3 (physical interaction). coimmunoprecipitation, epithelial cell, retinal pigment epithelium cell line, PMID 17558024
- YWHAB interacts with FOXO3 (physical association). anti tag coimmunoprecipitation, epithelial cell, embryonic kidney cell line, PMID 19940129; affinity chromatography technology, PMID 20562859; affinity chromatography technology, PMID 19940129; affinity chromatography technology, PMID 24255178